Organism: Escherichia coli
Category: Metabolite Pathway / Drug Action

Description
Cloxacillin is an antibiotic agent used for the treatment of beta-hemolytic streptococcal and pneumococcal infections as well as staphylococcal infections. Cloxacillin exhibits a bactericidal mode of action. It works by binding to and inhibiting bacterial penicillin-binding proteins (PBPs). Upon binding to PBPs, ertapenem inhibits bacterial cell wall synthesis by interfering with the lengthening and strengthening of the peptidoglycan portion of the cell wall, thereby inhibiting cell wall synthesis.

Proteins
Penicillin-binding protein 1A (mrcA, P02918)

Compounds and other labels in the diagram
Cloxacillin; D-Alanine; D-Aspartic acid; Penicillin; Peptide

References
PMID 29126136, PMID 32119447, PMID 3882429, PMID 9278503, PMID 16738553

Pathway: Cloxacillin Action Pathway (SMP0175249, PW176940)